MNXR159974: O antigen group O:47 flippase

Reaction: Periplasmic O antigen group O:47 repeat unit on undecaprenyl diphosphate carrier [side 1] = Periplasmic O antigen group O:47 repeat unit on undecaprenyl diphosphate carrier [side 2]
Mass and charge balanced. Transport between compartments.
Compounds:
- Periplasmic O antigen group O:47 repeat unit on undecaprenyl diphosphate carrier (MNXM1094368; biggM:udcdpglcnac_a1_3_fucnam_a1_3_gal_O_6_ribt)

The same reaction in each source database:
- BiGG OA47F (O antigen group O:47 flippase): Periplasmic O antigen group O:47 repeat unit on undecaprenyl diphosphate carrier [periplasm] = Periplasmic O antigen group O:47 repeat unit on undecaprenyl diphosphate carrier [cytosol]
